Organism: Homo sapiens

Steps (the source gives no order; links and order are inferred where one step's product is used by another):

Reaction 1: Complex assembly
Reaction: TNF-alpha [extracellular region] + TNFR1A/BAG4 → TNFR1A/BAG4/TNF-alpha
Where:
  TNFR1A/BAG4 = complex of BAG4, TNFR1A (TNFRSF1A)
  TNFR1A/BAG4/TNF-alpha = complex of BAG4, TNFR1A (TNFRSF1A), TNF-alpha
Next: step 2

Reaction 2: Complex assembly
Reaction: MADD + cIAP2 (BIRC3) [cytoplasm] + RAIDD (CRADD) + TRAF2 [cytoplasm] + TRADD + RIP (RIPK1) [cytoplasm] + TNFR1A/BAG4/TNF-alpha → BAG4 [cytoplasm] + TNF-alpha/TNFR1A/TRADD/MADD/cIAP2/RIP/TRAF2/RAIDD
Where:
  TNF-alpha/TNFR1A/TRADD/MADD/cIAP2/RIP/TRAF2/RAIDD = complex of TNFR1A (TNFRSF1A), RIP (RIPK1), MADD, TRADD, cIAP2 (BIRC3), RAIDD (CRADD), TRAF2, TNF-alpha
Next: step 7, step 3, step 8, step 5, step 37

Reaction 3
Reaction: MAP4K4 → MAP4K4 {active, O-phospho-L-serine at 629, O-phospho-L-serine at 631, O-phospho-L-serine at 801, O-phospho-L-serine at 805}
Catalysed by: TNF-alpha/TNFR1A/TRADD/MADD/cIAP2/RIP/TRAF2/RAIDD
Next: step 4

Reaction 4
Reaction: IKKs (CHUK) → IKKs (CHUK) {active}
Catalysed by: MAP4K4 {active, O-phospho-L-serine at 629, O-phospho-L-serine at 631, O-phospho-L-serine at 801, O-phospho-L-serine at 805}
Next: step 20

Reaction 5: Complex assembly
Reaction: FADD/Caspase 8 → FADD + Caspase 8 (CASP8) {active, O4'-phospho-L-tyrosine at 334} [cytoplasm]
Catalysed by: TNF-alpha/TNFR1A/TRADD/MADD/cIAP2/RIP/TRAF2/RAIDD
Where:
  FADD/Caspase 8 = complex of FADD {O-phospho-L-serine at 194}, Caspase 8 (CASP8)
PMID: 8681376, 8681377
Next: step 22

Reaction 6: Complex assembly
Reaction: TNF-alpha [extracellular region] + FAN + TNFR1A (TNFRSF1A) → TNF-alpha/TNFR1A/FAN
Where:
  TNF-alpha/TNFR1A/FAN = complex of TNFR1A (TNFRSF1A), FAN, TNF-alpha
PMID: 8808629
Next: step 7, step 8

Reaction 7
Reaction: Neutral sphingomyelinase II (SMPD3) → Neutral sphingomyelinase II (SMPD3) {active}
Catalysed by: TNF-alpha/TNFR1A/TRADD/MADD/cIAP2/RIP/TRAF2/RAIDD | TNF-alpha/TNFR1A/FAN
Activators (+): the process response to oxidative stress
Inhibitors (-): glutathione
PMID: 10026132, 14670935, 9488730
Next: step 12

Reaction 8
Reaction: Acid Sphingomyelinase (SMPD1) → Acid Sphingomyelinase (SMPD1) {active}
Catalysed by: TNF-alpha/TNFR1A/TRADD/MADD/cIAP2/RIP/TRAF2/RAIDD | TNF-alpha/TNFR1A/FAN
PMID: 14689449, 15881228

Reaction 9
Reaction: sphingomyelin → ceramide
Catalysed by: Acid Sphingomyelinase (SMPD1) {active}
Inhibitors (-): EGF [extracellular region]
Next: step 18, step 13, step 14, step 30, step 33, step 19, step 24, step 27, step 36, step 38, step 41, ganglioside biosynthetic process

Reaction 10
Reaction: SPHK2 → SPHK2 {active}
Catalysed by: PDGFA
Next: step 11

Reaction 11
Reaction: sphingosine → Sphingosine-1-phosphate
Catalysed by: SPHK2 {active}
Next: step 12

Reaction 12
Reaction: sphingomyelin → ceramide + PHOSPHOCHOLINE
Catalysed by: Neutral sphingomyelinase II (SMPD3) {active}
Inhibitors (-): GW4869 | C11AG | EGF [extracellular region] | Sphingosine-1-phosphate
PMID: 12866359, 12566438, 10395296, 12154098, 15051724
Next: step 18, step 13, step 14, step 30, step 33, step 19, step 24, step 27, step 36, step 38, step 41, ganglioside biosynthetic process

Reaction 13
Reaction: ceramide → sphingosine + Free Fatty acid
Catalysed by: Acid Ceramidase (ASAH1) | PDGFA
Next: step 11

Reaction 14
Reaction: KSR (KSR1) → KSR (KSR1) {active, O-phospho-L-serine at 309, O-phospho-L-serine at 404}
Catalysed by: ceramide
PMID: 9094715
Next: step 15

Reaction 15
Reaction: RAF1 → RAF1 {active, O-phospho-L-threonine at 269}
Catalysed by: KSR (KSR1) {active, O-phospho-L-serine at 309, O-phospho-L-serine at 404}
PMID: 7477354
Next: step 16

Reaction 16
Reaction: MEK2 (MAP2K2) [cytoplasm] + MEK1 (MAP2K1) [cytoplasm] → MEK1 (MAP2K1) {active, O-phospho-L-serine at 218, O-phospho-L-serine at 222} + MEK2 (MAP2K2) {active, O-phospho-L-serine at 222, O-phospho-L-serine at 226}
Catalysed by: RAF1 {active, O-phospho-L-threonine at 269}
PMID: 8933152, 10969079
Next: step 17

Reaction 17
Reaction: Erk2 (MAPK1) + Erk1 (MAPK3) → Erk1 (MAPK3) {active, O-phospho-L-threonine at 202, O4'-phospho-L-tyrosine at 204} + Erk2 (MAPK1) {active, O-phospho-L-threonine at 185, O4'-phospho-L-tyrosine at 187}
Location: cytoplasm
Catalysed by: MEK1 (MAP2K1) {active, O-phospho-L-serine at 218, O-phospho-L-serine at 222} | MEK2 (MAP2K2) {active, O-phospho-L-serine at 222, O-phospho-L-serine at 226}
PMID: 7559390
Next: step 18

Reaction 18: Complex assembly
Reaction: PKC delta (PRKCD) + Erk1 (MAPK3) {active, O-phospho-L-threonine at 202, O4'-phospho-L-tyrosine at 204} [cytoplasm] → ERK1/PKC delta
Catalysed by: IGF1 {active}
Inhibitors (-): ceramide
Where:
  ERK1/PKC delta = complex of PKC delta (PRKCD), Erk1 (MAPK3) {active, O-phospho-L-threonine at 202, O4'-phospho-L-tyrosine at 204}
PMID: 11350735
Next: cell proliferation

Reaction 19: Complex assembly
Reaction: PAR4 (PAWR) + ceramide + PKC zeta (PRKCZ) → PKC zeta/PAR4 + PKC zeta/ceramide
Where:
  PKC zeta/PAR4 = complex of PAR4 (PAWR), PKC zeta (PRKCZ) {inactive}
  PKC zeta/ceramide = complex of PKC zeta (PRKCZ) {active}, ceramide
PMID: 15901738
Next: step 20, step 23, step 26, cell survival

Reaction 20
Reaction: NF kappa B1/RelA/I kappa B alpha {inactive, form 1} → NF kappa B1/RelA/I kappa B alpha {inactive, form 2}
Location: cytoplasm
Catalysed by: IKKs (CHUK) {active}
Inhibitors (-): PKC zeta/PAR4
Where:
  NF kappa B1/RelA/I kappa B alpha {inactive, form 1} = complex of RelA, I kappa B alpha (NFKBIA) {active}, NF Kappa B1 (NFKB1)
  NF kappa B1/RelA/I kappa B alpha {inactive, form 2} = complex of RelA, NF Kappa B1 (NFKB1), I kappa B alpha (NFKBIA) {ubiquitination}
Next: step 21

Reaction 21: Complex assembly
Reaction: NF kappa B1/RelA/I kappa B alpha {inactive, form 2} [cytoplasm] → I kappa B alpha (degradation) (NFKBIA) {ubiquitination} + NF kappa B1 p50/RelA {form 1} [cytoplasm]
Where:
  NF kappa B1 p50/RelA {form 1} = complex of RelA, NF Kappa B1 (NFKB1)
Next: step 22, regulation of nitric oxide biosynthetic process

Reaction 22
Reaction: Caspase 8 (CASP8) {active, O4'-phospho-L-tyrosine at 334} → Caspase 8 (CASP8)
Location: cytoplasm
Catalysed by: NF kappa B1 p50/RelA {form 1}

Reaction 23
Reaction: Akt1 → Akt1 {active}
Location: cytoplasm
Inhibitors (-): PKC zeta/ceramide
PMID: 11723139

Reaction 24
Reaction: MEKK1 (MAP3K1) → MEKK1 (MAP3K1) {active, O-phospho-L-threonine at 1400, O-phospho-L-threonine at 1412}
Catalysed by: ceramide
PMID: 15164763
Next: step 25

Reaction 25
Reaction: MKK4 (MAP2K4) [cytoplasm] → MKK4 (MAP2K4) {active, O-phospho-L-serine, O-phospho-L-threonine}
Catalysed by: MEKK1 (MAP3K1) {active, O-phospho-L-threonine at 1400, O-phospho-L-threonine at 1412}
Next: step 26

Reaction 26
Reaction: Jnk1 (MAPK8) [cytoplasm] → Jnk1 (MAPK8) {active, O-phospho-L-threonine at 183, O4'-phospho-L-tyrosine at 185, O-phospho-L-serine at 377}
Catalysed by: MKK4 (MAP2K4) {active, O-phospho-L-serine, O-phospho-L-threonine} | PKC zeta/ceramide
PMID: 8702918, 10962008

Reaction 27
Reaction: RAX (PRKRA) → RAX (PRKRA) {active}
Catalysed by: ceramide
PMID: 11148216
Next: step 28

Reaction 28
Reaction: PKR (EIF2AK2) → PKR (EIF2AK2) {active}
Catalysed by: RAX (PRKRA) {active}
PMID: 7519779
Next: step 29

Reaction 29
Reaction: eIF2A → eIF2A {inactive}
Catalysed by: PKR (EIF2AK2) {active}

Reaction 30
Reaction: PP2A Heterotrimer → PP2A Heterotrimer {active}
Catalysed by: ceramide
Activators (+): the process tumor necrosis factor receptor activity
Inhibitors (-): OKADAIC ACID
PMID: 8393446
Next: step 31, step 32

Reaction 31: Gene expression
Product: MYC
Activators (+): the process negative transcription elongation factor activity
Inhibitors (-): PP2A Heterotrimer {active}
PMID: 8387486

Reaction 32
Reaction: BCL2 {O-phospho-L-serine at 70} → BCL2 {inactive}
Catalysed by: PP2A Heterotrimer {active}
PMID: 10400650

Reaction 33
Reaction: BAX → BAX {active}
Catalysed by: ceramide | GD3
PMID: 10438487
Next: step 34, step 35

Reaction 34: Transport
Reaction: AIF (AIFM1) → AIF (AIFM1) [cytoplasm]
Catalysed by: BAX {active}
PMID: 12486111

Reaction 35: Transport
Reaction: Cytochrome C (CYCS) → Cytochrome C (CYCS) [cytoplasm]
Catalysed by: BAX {active}

Reaction 36: Complex assembly
Reaction: Cathepsin D (CTSD) + ceramide → Cathepsin D/ceramide
Where:
  Cathepsin D/ceramide = complex of Cathepsin D (CTSD) {active}, ceramide
PMID: 10508159
Next: step 37

Reaction 37
Reaction: BID → BID {active}
Location: cytoplasm
Catalysed by: Cathepsin D/ceramide | TNF-alpha/TNFR1A/TRADD/MADD/cIAP2/RIP/TRAF2/RAIDD
PMID: 14739942

Reaction 38
Reaction: BAD → BAD {active, O-phospho-L-serine at 75, O-phospho-L-serine at 99, O-phospho-L-serine at 118, O-phospho-L-serine at 134}
Catalysed by: ceramide
Next: step 39, step 40

Reaction 39: Transport
Reaction: AIF (AIFM1) → AIF (AIFM1) [cytoplasm]
Catalysed by: BAD {active, O-phospho-L-serine at 75, O-phospho-L-serine at 99, O-phospho-L-serine at 118, O-phospho-L-serine at 134}

Reaction 40: Transport
Reaction: Cytochrome C (CYCS) → Cytochrome C (CYCS) [cytoplasm]
Catalysed by: BAD {active, O-phospho-L-serine at 75, O-phospho-L-serine at 99, O-phospho-L-serine at 118, O-phospho-L-serine at 134}

Reaction 41
Reaction: RB1 {active} → RB1 {inactive}
Catalysed by: ceramide
Next: negative regulation of cell cycle

Reaction 42
Reaction: Acid Sphingomyelinase (SMPD1) → Acid Sphingomyelinase (SMPD1) {active}
Activators (+): the process response to radiation

Reaction 43: Transport
Reaction: Cytochrome C (CYCS) → Cytochrome C (CYCS) [cytoplasm]
Inhibitors (-): BCL2
PMID: 9873064

Reaction 44
Reaction: Acid Sphingomyelinase (SMPD1) → Acid Sphingomyelinase (SMPD1) {active}
Activators (+): the process response to UV

Reaction 45: Transport
Reaction: AIF (AIFM1) → AIF (AIFM1) [cytoplasm]
Inhibitors (-): BCL2

Reaction 46
Reaction: Acid Sphingomyelinase (SMPD1) → Acid Sphingomyelinase (SMPD1) {active}
Activators (+): the process response to heat

Reaction 47
Reaction: Acid Sphingomyelinase (SMPD1) → Acid Sphingomyelinase (SMPD1) {active}
Activators (+): the process response to hydrogen peroxide

Members (49): AIFM1, AKT1, ASAH1, BAD, BAG4, BAX, BCL2, BID, BIRC3, CASP8, CHUK, CRADD, CTSD, CYCS, EGF, EIF2AK2, FADD, KSR1, MADD, MAP2K1, MAP2K2, MAP2K4, MAP3K1, MAP4K4, MAPK1, MAPK3, MAPK8, MYC, NFKB1, NFKBIA, P01343, PAWR, PDGFA, PRKCD, PRKCZ, PRKRA, Q5VW46, Q8IW26, Q8NFM1, RAF1, RELA, RIPK1, SMPD1, SMPD3, SPHK2, TNF, TNFRSF1A, TRADD, TRAF2

Pathway: Ceramide signaling pathway
NCI-Nature Pathway Interaction Database ceramide_pathway

Outcomes:
- cell survival: activators (+): PKC zeta/ceramide
- negative regulation of cell cycle: activators (+): RB1 {inactive}
- ganglioside biosynthetic process: activators (+): ceramide
- regulation of nitric oxide biosynthetic process: activators (+): NF kappa B1 p50/RelA {form 1}
- cell proliferation: activators (+): ERK1/PKC delta